An enzyme class
Reactions measured:
- 3-Hydroxy-3-methylglutaryl-CoA <-> Acetyl-CoA + Acetoacetate

EC 4.1.3.4, hydroxymethylglutaryl-CoA lyase (SABIO-RK enzyme)
Other names: (S)-3-hydroxy-3-methylglutaryl-CoA acetoacetate-lyase (acetyl-CoA-forming); hydroxymethylglutaryl coenzyme A-cleaving enzyme; hydroxymethylglutaryl coenzyme A lyase; 3-hydroxy-3-methylglutaryl coenzyme A lyase; 3-hydroxy-3-methylglutaryl CoA cleaving enzyme; 3-hydroxy-3-methylglutaryl-CoA lyase; (S)-3-hydroxy-3-methylglutaryl-CoA acetoacetate-lyase
Class: Lyases > Carbon-carbon lyases > Oxo-acid-lyases